NrdR regulon
Chromohalobacter salexigens DSM 3043, RegPrecise 3

Biological process: Deoxyribonucleotide biosynthesis
Effector: Deoxyribonucleotides
Regulator family: NrdR
Regulator locus tag: Csal_2586
Regulog: NrdR - Oceanospirillales/Alteromonadales
Regulator type: Transcription factor
Regulation mode: repressor
Size: 2 genes in 1 operons
Method: comparative genomics reconstruction; positions are relative to the first gene's start codon

Regulated operons:
- nrdA-nrdB. Sites: CGGCTCTATCTTGTGC at -206 (score 3.3); CCCCCATATATAGGGA at -175 (score 5). Genes: nrdA (Csal_0668): Ribonucleotide reductase of class Ia (aerobic), alpha subunit (EC 1.17.4.1); nrdB (Csal_0667): Ribonucleotide reductase of class Ia (aerobic), beta subunit (EC 1.17.4.1).
